acyl phosphatidylglycerol (cpd15649) in ModelSEED biochemistry

formula C9H11O11PR3, charge -1, mass 329.0

BiGG apg_EC

Formed in:
- acyl-glycerophosphoethanolamine + Phospatidylglycerol (Ecoli) <=> Glycerophosphoethanolamine + acyl phosphatidylglycerol (rxn10085)
- acyl-glycerophosphocholine + Phospatidylglycerol (Ecoli) <=> Glycerophosphocholine + acyl phosphatidylglycerol (rxn10086)
- acyl-glycerophosphoglycerol + Phospatidylglycerol (Ecoli) <=> Glycerophosphoglycerol + acyl phosphatidylglycerol (rxn10087)